# CDEF1, GDSL esterase/lipase (Arabidopsis thaliana)

Lipid-related gene in the LIPID MAPS Proteome Database (LMP010313). Gene ID 829137. UniProt Q9SZW7.

Synonyms: CUTICLE DESTRUCTING FACTOR 1; F6G3.170; F6G3_170
Alternate names: GDSL esterase/lipase
EC Number: 3.1.1.-
Summary: Member of the GDSL lipase/esterase family of proteins that functions as cutinase. Expressed in pollen and at the zone of lateral root emergence.
Similarity: Belongs to the 'GDSL' lipolytic enzyme family. {ECO:0000305}.
Subcellular Location: Secreted {ECO:0000305}.
BioCyc pathways: triacylglycerol degradation
GO function: cutinase activity (IDA)
GO process: lipid catabolic process (IEA)
GO component: extracellular space (IDA); pollen tube (IDA)
Domains: Lipase, GDSL